Reaction: Reduced glutathione + 4-Phenylphenylglyoxal <-> 4-Phenyl-S-mandelylglutathione (SABIO-RK)

Homo sapiens: lactoylglutathione lyase (EC 4.4.1.5).
  - Reduced glutathione + 4-Phenylphenylglyoxal => 4-Phenyl-S-mandelylglutathione; recombinant; pH 7, 30 °C; kcat 333.3 ± 33.33 s^-1, Km(4-Phenylphenylglyoxal) 3.4e-06 ± 2e-07 M, concentration(Reduced glutathione) 0.0001 M, kcat/Km(4-Phenylphenylglyoxal) 9.6e+07 M^-1 s^-1
Rattus norvegicus: lactoylglutathione lyase (EC 4.4.1.5), Glo1 (Q6P7Q4). Source: Purification and kinetic study of glyoxalase-I from rat liver, erythrocytes, brain and kidney (PMID 953039).
  - Reduced glutathione + 4-Phenylphenylglyoxal => 4-Phenyl-S-mandelylglutathione; tissue liver; rate law Michaelis-Menten; pH 7, 25 °C; Km(4-Phenylphenylglyoxal) 2e-05 M, concentration(Reduced glutathione) 0.003 M, concentration(4-Phenylphenylglyoxal) 0 to 0.003 M, Vmax 0.00655 mol s^-1 g^-1
  - 4-Phenylphenylglyoxal + Reduced glutathione => 4-Phenyl-S-mandelylglutathione; tissue erythrocyte; rate law Michaelis-Menten; pH 7, 25 °C; Vmax 0.0161 mol s^-1 g^-1, concentration(Reduced glutathione) 0.003 M, Km(4-Phenylphenylglyoxal) 2e-05 M, concentration(4-Phenylphenylglyoxal) 0 to 0.003 M